gassericin-S biosynthetic gene cluster from Lactobacillus gasseri (MIBiG BGC0001601)

Organism: Lactobacillus gasseri (NCBI taxon 1596)
Biosynthetic class: ribosomal, RiPP
Locus: LC389591.1, positions 1-1143
Annotation: completeness unknown, quality questionable.

Compounds
- gassericin-S

Genes, in cluster order
- gasA (BBE52938.1): bacteriocin. predicted role: biosynthetic; domains Bacteriocin_IIc
- gasX (BBE52939.1): bacteriocin. predicted role: biosynthetic; domains Bacteriocin_IIc
- gasI (BBE52940.1): immunity protein

References: PMID 30610075